Skeletal dysplasia with joint laxity and advanced bone age
KEGG disease H02551
Category: Congenital malformation

Skeletal dysplasia with joint laxity and advanced bone age (SDJLABA) is a congenital disorder of glycosylation. SDJLABA is caused by mutations in CSGALNACT1that encodes a key enzyme in the biosynthesis of sulfated glycosaminoglycans chondroitin and dermatan sulfate.

Genes:
  CSGALNACT1 (chondroitin sulfate N-acetylgalactosaminyltransferase 1)

Pathways:
  Glycosaminoglycan biosynthesis - chondroitin sulfate / dermatan sulfate (hsa00532)

Networks:
  Glycosaminoglycan biosynthesis (nt06029)

Classification:
  Human diseases in ICD-11 classification > 20 Developmental anomalies > Multiple developmental anomalies or syndromes > LD24  Syndromes with skeletal anomalies as a major feature
  Pathway-based classification of diseases > Glycan/glycoprotein metabolism > nt06029  Glycosaminoglycan biosynthesis

Cross-references:
  ICD-11: LD24.Y
  OMIM: 618870

References:
  Meyer R et al. Biallelic CSGALNACT1-mutations cause a mild skeletal dysplasia. Bone 127:446-451 (2019) doi:10.1016/j.bone.2019.07.016
  Mizumoto S et al. CSGALNACT1-congenital disorder of glycosylation: A mild skeletal dysplasia with advanced bone age. Hum Mutat 41:655-667 (2020) doi:10.1002/humu.23952
